Biosynthesis of fatty acid-like/polyketides in birds, insects, and urchins
The biosynthetic diversity of the animal world. Joshua P. Torres, et al. J Biol Chem. 2019 Nov 15;294(46):17684-17692. PMC6873205, F5

Biosynthesis of fatty acid-like/polyketides in birds, insects, and urchins. A, canonical biosynthesis of fatty acids and polyketides starts by the condensation of the acyl starter unit with the extender unit (malonyl), resulting in a β-keto ester. This 2-carbon elongation step is followed by reactions involving a series of tailoring enzymes, KR, DH, and enoylreductase, that fully reduces the keto ester to the alkyl ester. B, in MuPKS, inactivity of the enoylreducatse domain (ER°) leads to accumulation of polyene pigments giving rise to bird color. C, structure of echinochrome from sea urchins and carminic acid from beetles. Only DcUGT, the glucosidase from beetles, has been experimentally confirmed, but these compounds are thought to arise from a PKS pathway.
